Relations of Homo sapiens SSRP1 in Comparative Toxicogenomics Database, through Pathway Commons
This database curates links between chemicals and genes. Its gene-to-gene pairs are inferred by rule, often only because both genes are linked to the same chemical, so the cited papers may not show a direct effect.

SSRP1 has its expression controlled by NAT10 [PMID 35877022].
SSRP1 is affected by (-)-epigallocatechin 3-gallate [PMID 22079256]; 2,2',4,4'-Tetrabromodiphenyl ether [PMID 31675489]; 2,4,6-tribromophenol [PMID 31675489]; 2,4-dibromophenyl 2,4,6-tribromophenyl ether [PMID 31675489]; 3,3',5,5'-tetrabromobisphenol A [PMID 31675489]; 4,4'-sulfonyldiphenol [PMID 34186270]; Arsenic [PMID 18414638]; Enterolactone [PMID 19167446]; FR900359 [PMID 37730182]; Resveratrol [PMID 19167446]; Selenium [PMID 19244175]; aflatoxin B1 [PMID 27153756]; all-trans-retinoic acid [PMID 33167477]; benzo[a]pyrene [PMID 27901495]; bis(2-chloroethyl) sulfide [PMID 19845377]; bisphenol A [PMID 29275510, 33221593, 34186270, 37567409]; bortezomib [PMID 20977926]; carbamazepine [PMID 25979313]; cobalt dichloride [PMID 19320972]; coumestrol [PMID 19167446]; decabromodiphenyl ether [PMID 31675489]; doxorubicin [PMID 29803840]; ivermectin [PMID 32959892]; lead(0) [PMID 28903495]; perfluorooctanoic acid [PMID 26879310].
SSRP1 is affected by potassium chromate [PMID 22079256]; sunitinib [PMID 31533062]; thimerosal [PMID 27188386]; vorinostat [PMID 27188386].